Reaction: coenzyme M + a [methyl-Co(III) methanethiol-specific corrinoid protein] = a [Co(I) methanethiol-specific corrinoid protein]
Not balanced or not checked.

The same reaction in each source database:
- ModelSEED: CoM + Methylated-MtsB-Proteins = H+ + MtsB-Proteins

Names: methylated-thiol--coenzyme M methyltransferase
EC numbers: 2.1.1.251 (methylated-thiol--coenzyme M methyltransferase)
Source identifiers: ModelSEED rxn40598
MetaNetX MNXR183561
